# References for The Small Nuclear RNA Exporter (snRNA-E) Family (TC 9.A.60)

Suzuki, T., H. Izumi, and M. Ohno. (2010). Cajal body surveillance of U snRNA export complex assembly. J. Cell Biol. 190: 603-612.